Organism: Homo sapiens
Category: Metabolic

Description
Iron sucrose is a drug that is not metabolized by the human body as determined by current research and biotransformer analysis. Iron sucrose passes through the liver and is then excreted from the body mainly through the kidney.

Proteins
Solute carrier organic anion transporter family member 1B1 (SLCO1B1, Q9Y6L6)

Compounds and other labels in the diagram
Liver; Sucrose

References
PMID 29126136

Pathway: Iron sucrose Drug Metabolism (PW132267)